Robo1 (MGI:MGI:1274781)
Organism: Mus musculus
Type: Gene Ontology causal activity model

Annotated activities:
- Robo1 acts causally upstream of or within axon guidance (occurs in future spinal cord) [mutant phenotype: PMID 15084255]
- Robo1 acts causally upstream of or within heart development [mutant phenotype: PMID 25807483]
- Robo1 acts causally upstream of or within ventricular septum development [mutant phenotype: PMID 25807483]
- Robo1 acts causally upstream of or within kidney development [mutant phenotype: PMID 27002738]
- Robo1 acts causally upstream of or within negative regulation of cell population proliferation [mutant phenotype: PMID 18829537]
- Robo1 acts causally upstream of or within axon guidance (occurs in neural tube floor plate) [mutant phenotype: PMID 15091338]
- Robo1 acts causally upstream of or within coronary vasculature development [mutant phenotype: PMID 25807483]
- Robo1 acts causally upstream of or within mammary duct terminal end bud growth [mutant phenotype: PMID 16439476]
- Robo1 has protein binding; input Usp33; occurs in cerebral cortex [physical interaction: PMID 19684588]
Other statements:
- Robo1 (located in axolemma (part of commissural neuron; part of spinal cord)) [direct assay: PMID 15084255]